ZFX (Homo sapiens): relations recorded in Comparative Toxicogenomics Database
Pathway Commons computed the links between genes from records about chemicals. Many just mean that two genes share a chemical or a treatment in the cited papers.

ZFX has its state changed by AQP7 [PMID 11972053, 32406909]; AQP9 [PMID 11972053, 19341753, 32406909]; AS3MT [PMID 28537708, 32406909]; CTSL [PMID 23968587, 32406909]; GSTO1 [PMID 16930657, 32406909]; PNP [PMID 12928150, 19248796, 32406909]; SLCO1B1 [PMID 16479312, 32406909].
ZFX is affected by 2,3,7,8-tetrachlorodibenzodioxine [PMID 26238291]; 2-deoxy-D-glucose [PMID 33770205]; CGP 52608 [PMID 28238834]; N-Acetyl-S-(1,2-dichlorovinyl)-cysteine [PMID 16844155]; Resveratrol [PMID 23557933]; acrylamide [PMID 32763439]; aflatoxin B1 [PMID 30157460]; amphotericin B [PMID 28534445]; aristolochic acid A [PMID 33212167]; arsenite(3-) [PMID 32406909]; benzo[a]pyrene [PMID 15034205, 26238291, 27901495]; benzo[a]pyrene diol epoxide I [PMID 19150397, 26238291]; bleomycin A2 [PMID 33770205]; bortezomib [PMID 20977926]; butanal [PMID 26079696]; cadmium dichloride [PMID 24982889, 25596134, 33453195]; chloroacetaldehyde [PMID 25596134]; clodronic acid [PMID 25596134]; copper(II) sulfate [PMID 19549813]; cyclosporin A [PMID 22147139, 25562108]; formaldehyde [PMID 20655997]; fulvestrant [PMID 12154049]; geldanamycin [PMID 26705709]; hydrogen peroxide [PMID 18951874]; irinotecan [PMID 15956246].
ZFX is affected by leflunomide [PMID 28988120]; methylmercury chloride [PMID 28001369]; naphthoquinone [PMID 23811387]; ozone [PMID 35430440]; quercetin [PMID 21632981]; raloxifene hydrochloride [PMID 12154049]; sunitinib [PMID 31533062]; trichostatin A [PMID 24935251, 28542535]; tris(2-butoxyethyl) phosphate [PMID 29024780]; valproic acid [PMID 21427059, 23179753, 24935251, 25979313, 27188386, 28001369 and 1 more].
ZFX is in a complex with G3BP1; RORA.